Pathway figure: Most consistent inactivation mechanism of OAT by 2 with experimental evidence (pathway a) and proposed turnover mechanism (pathway b)
Paper: PMC13128779
